Pathway figure: Proposed biosynthetic pathway of steroidal glycoalkaloids (SGAs) in potatoes
Paper: Potato steroidal glycoalkaloids: properties, biosynthesis, regulation and genetic manipulation. Yongming Liu, et al. Mol Hortic. 2024;4(NA). PMC11639122, F3
Text mining of the figure suggests these Homo sapiens genes: AIRE, PMCH, PDSS1, PGA3, PGA4, SGTA, SUGT1, ECD, PPFIBP1, SGTB

Caption: Proposed biosynthetic pathway of steroidal glycoalkaloids (SGAs) in potatoes. The figure illustrates the key steps involved in SGA biosynthesis, with solid arrows representing confirmed reaction stages and dashed arrows indicating steps that require further elucidation. The diagram highlights the distinct glycosidic units between α-solanine and α-chaconine, denoted by a green background, and emphasizes the crucial chemical differences between spiro- and solanine-type SGAs, indicated by a yellow background. For a comprehensive understanding of each step, please refer to the detailed description in the main text
